FGF signaling pathways
The Fibroblast Growth Factor signaling pathway. David M Ornitz, et al. Wiley Interdiscip Rev Dev Biol. 2015 May;4(3):215-266. PMC4393358, F3

FGF signaling pathways. (a) Binding of canonical FGFs to FGFR with HS (or HSPG) as a cofactor induces the formation of ternary FGF-FGFR-HS complex, which activates the FGFR intracellular tyrosine kinase domain by phosphorylation of specific tyrosine residues. The activated receptor is coupled to intracellular signaling pathways including the RAS-MAPK, PI3K-AKT, PLCγ, and STAT pathways. The RAS-MAPK pathway: The major FGFR kinase substrate, FRS2α, which is constitutively associated with the juxtamembrane region of FGFR (peptide: MAVHKLAKSIPLRRQVTVSADS), interacts with CRKL bound to pY463 and is phosphorylated by the activated FGFR kinase. Phosphorylated FRS2α recruits the adaptor protein GRB2, which then recruits the guanine nucleotide exchange factor SOS. The recruited SOS activates the RAS GTPase, which then activates the MAPK pathway. MAPK activates members of the Ets transcription factor family such as Etv4 (Pea3) and Etv5 (Erm) and negative regulators of the FGF signaling pathways such as SHP2, CBL, SPRY, SEF, and DUSP6. The PI3-AKT pathway: The recruited GRB2 also recruits the adaptor protein GAB1, which then activates the enzyme PI3K, which then phosphorylates the enzyme AKT. AKT has multiple activities including activation of the mTOR complex 1 through inhibition of TSC2 and phosphorylation of the FOXO1 transcription factor causing it to exit the nucleus. The PLCγ pathway: Activated FGFR kinase recruits and activates the enzyme PLCγ, which produces IP3 and DAG by the hydrolysis of PIP2. IP3 induces calcium ion release from intracellular stores and the activation of downstream signaling pathways. DAG activates the enzyme PKC and its downstream signaling pathways. GRB14 inhibits activation of PLCγ. The STAT pathway: FGFR kinase also activates STAT1, 3, and 5. STAT3 interacts with phosphorylated tyrosine 677 (pYxxQ motif). These activated signaling pathways mostly regulate gene expression in the nucleus. SPRY interacts with GRB2 to inhibit the RAS-MAPK pathway and to regulate the PI3K-AKT pathway. GRB2 dimers are docked at the c-terminus of FGFR2 where they inhibit SHP2, allowing low-level receptor kinase activity. Molecules shaded red generally function to inhibit FGFR signaling. (b) Dimerization of the FGFR1 kinase domain leads to sequential phosphorylation of tyrosine residues (1P–6P) leading to increasing activity of the FGFR kinase and phosphorylation of tyrosine substrates for CRKL, STAT, GRB14, and PLCγ binding. In the first phase of activation, Y653 (1P), in the activation loop, is phosphorylated, resulting in a 50- to 100-fold increase in kinase activity. In the third phase of activation, Y654 (6P), in the activation loop, is phosphorylated, resulting in an overall 500–1000 fold increase in kinase activity. Y730 is weakly phosphorylated. Phosphorylation of Y677 allows docking of STAT3 and phosphorylation of Y766 allows docking of either GRB14 or PLCγ. Ligand-induced receptor activation phosphorylates GRB2, leading to its dissociation from the receptor. Tyrosine residues correspond to human FGFR1 (accession NP_075598). (c) Binding of endocrine FGF to FGFR with Klotho as a cofactor induces the formation of ternary FGF-FGFR-Klotho complex, which leads to activation of the FGFR tyrosine kinase. (d) FGFRL1 is a protein containing three extracellular immunoglobulin-like domains with similarity to FGFRs. FGFRL1 has a single transmembrane domain, and a short intracellular tail with no tyrosine kinase domain. The short cytoplasmic domain contains an SH2 binding motif that interacts with SHP1. FGFRL1 is not simply a decoy receptor, but rather a non-tyrosine kinase signaling molecule.

Automatic matches of the figure's words to Homo sapiens gene names (unchecked): GRB2, CRKL, CBL, GAB1, GRB14, TSC2, DUSP6, ETV5, ETV4, FOXO1, SHB
